NADH-quinone oxidoreductase subunit M (nuoM, b2277, UniProt P0AFE8); also called NADH dehydrogenase I subunit M, NDH-1 subunit M, NUO13

Organism: Escherichia coli K-12 MG1655
EC: 7.1.1.-
Location: Cell inner membrane; Multi-pass membrane protein
General function: Involved in NADH dehydrogenase (ubiquinone) activity
Specific function: NDH-1 shuttles electrons from NADH, via FMN and iron- sulfur (Fe-S) centers, to quinones in the respiratory chain. The immediate electron acceptor for the enzyme in this species is believed to be ubiquinone. Couples the redox reaction to proton translocation (for every two electrons transferred, four hydrogen ions are translocated across the cytoplasmic membrane), and thus conserves the redox energy in a proton gradient

Reactions:
Ubiquinol-8 + Acceptor <=> Ubiquinone-1 + Reduced acceptor
a menaquinone + 4 Hydrogen ion + NADH => a menaquinol + NAD
4 Hydrogen ion + Menaquinone 8 + NADH => Menaquinol 8 + NAD + 3 Hydrogen ion
NADH + Ubiquinone-1 <=> NAD + Ubiquinol-8

Metabolites:
2-Demethylmenaquinol 8; 2-Demethylmenaquinone 8; Hydrogen ion; Hydroquinone; Menaquinol 8; NAD; NADH; Quinone; Ubiquinol-1; Ubiquinol-8; Ubiquinone-1; Ubiquinone-8

Gene Ontology:
Function: catalytic activity; NADH dehydrogenase (quinone) activity; NADH dehydrogenase (ubiquinone) activity; NADH dehydrogenase activity; oxidoreductase activity; oxidoreductase activity, acting on NADH or NADPH
Process: ATP synthesis coupled electron transport; cellular metabolic process; electron transport chain; generation of precursor metabolites and energy; metabolic process; oxidation reduction; respiratory electron transport chain

References:
PMID 9278503, PMID 15919996, PMID 16738553, PMID 7690854, PMID 9205837, PMID 8366049